foxd5 (ZFIN:ZDB-GENE-980605-4)
GO-CAM causal activity model. Organism: Danio rerio.

Annotated activities:
- foxd5 acts causally upstream of or within somite rostral/caudal axis specification [mutant phenotype: PMID 19818746]